Organism: Homo sapiens
Source: scConnect, family

Members (3):
PRKD1, PRKD2, PRKD3

Category: Protein kinase D (PKD) family